PRMT1
Organism: Homo sapiens
Modification: methylation
Protein name: Protein arginine N-methyltransferase 1

Substrates and sites (the sources may list a subunit or partner of the modifying enzyme):
- CNBP: Arg25 [SIGNOR; PMID 24726729]; Arg27 [SIGNOR; PMID 24726729]
- ESR1: Arg260 [dbPTM; PMID 18657504]
- HNRNPA1: Arg194 [HPRD; PMID 15782174, 8288564, 9891755]; Arg206 [HPRD; PMID 15782174, 8288564, 9891755]; Arg218 [HPRD; PMID 8288564, 9891755]; Arg225 [HPRD; PMID 15782174, 8288564, 9891755]
- HNRNPA2B1: Arg191 [HPRD; PMID 10772824, 12509629, 15782174]
- KHDRBS1: Arg45 [HPRD, dbPTM; PMID 12529443]; Arg52 [HPRD; PMID 12529443]; Arg291 [dbPTM; PMID 15782174]; Arg304 [HPRD, dbPTM; PMID 12529443]; Arg310 [HPRD, dbPTM; PMID 12529443]; Arg315 [HPRD, dbPTM; PMID 12529443]; Arg320 [HPRD, dbPTM; PMID 12529443]; Arg325 [HPRD, dbPTM; PMID 12529443, 15782174]; Arg331 [dbPTM; PMID 15782174]; Arg340 [dbPTM; PMID 15782174]; Arg346 [dbPTM; PMID 15782174]
- NRIP1: Arg239 [HPRD; PMID 17053781]; Arg649 [HPRD; PMID 17053781]; Arg947 [HPRD; PMID 17053781]
- PIAS1: Arg303 [dbPTM; PMID 19136629]
- STAT1: Arg31 [HPRD; PMID 11257227, 12171910]
- SUPT5H: Arg681 [HPRD, dbPTM; PMID 12718890]; Arg696 [HPRD, dbPTM; PMID 12718890]; Arg698 [HPRD, dbPTM; PMID 12718890]
- TAF15: Arg206 [dbPTM; PMID 15782174, 19124016]